# pinin
KEGG ortholog K13114
Symbol: PNN

## Pathways
  Nucleocytoplasmic transport (map03013)
  mRNA surveillance pathway (map03015)

## Functional classification
  KEGG Orthology (KO) > Brite Hierarchies > Protein families: genetic information processing > Messenger RNA biogenesis
  KEGG Orthology (KO) > Brite Hierarchies > Protein families: genetic information processing > Spliceosome
  Messenger RNA biogenesis > Eukaryotic type > mRNA surveillance and transport factors > Transport factors > EJC complex
  Spliceosome > Complex C > Other components > EJC/TREX

## Genes in model organisms
  Homo sapiens (human): PNN
  Mus musculus (house mouse): Pnn
  Drosophila melanogaster (fruit fly): Pnn
  Caenorhabditis elegans (nematode): pnn-1
  Arabidopsis thaliana (thale cress): AT1G15200
  Rattus norvegicus (rat): Pnn
  Danio rerio (zebrafish): pnn
  Schizosaccharomyces pombe (fission yeast): pnn1
  Oryza sativa japonica (Japanese rice): 4333834

## Cross-references
  TC: 3.A.18.1

## References
  Wang P et al. Modulation of alternative pre-mRNA splicing in vivo by pinin. Biochem Biophys Res Commun 294:448-55 (2002) doi:10.1016/S0006-291X(02)00495-3
